beta-D-GlcNAc-(1->3)-alpha-D-Gal-(1->3)-alpha-D-GlcNAc-PP-undecaprenol (cpd47297) in ModelSEED biochemistry

formula C77H126N2O22P2, charge -2, mass 1493.79; SMILES CC(=O)N[C@H]1[C@H](O[C@H]2[C@@H](O)[C@@H](CO)O[C@H](O[C@H]3[C@H](O)[C@@H](CO)O[C@H](OP(=O)([O-])OP(=O)([O-])OC/C=C(/C)CC/C=C(/C)CC/C=C(/C)CC/C=C(/C)CC/C=C(/C)CC/C=C(/C)CC/C=C(/C)CC/C=C(/C)CC/C=C(\C)CC/C=C(\C)CCC=C(C)C)[C@@H]3NC(C)=O)[C@@H]2O)O[C@H](CO)[C@@H](O)[C@@H]1O; InChIKey CKEPHKXVIIVUID-HXLDPRFUSA-L

Synonyms: beta-N-acetyl-D-glucosaminyl-(1->3)-alpha-D-galactopyranosyl-(1->3)-N-acetyl-alpha-D-glucosaminyl-diphospho-ditrans,octacis-undecaprenol

MetaCyc CPD-23817

Formed in:
- UDP-N-acetylglucosamine + alpha-D-Gal-(1->3)-alpha-D-GlcNAc-diphospho-ditrans,octacis-undecaprenol <=> UDP + H+ + beta-D-GlcNAc-(1->3)-alpha-D-Gal-(1->3)-alpha-D-GlcNAc-PP-undecaprenol (rxn57143)
Consumed in:
- UDP-D-galactopyranose + beta-D-GlcNAc-(1->3)-alpha-D-Gal-(1->3)-alpha-D-GlcNAc-PP-undecaprenol <=> UDP + H+ + beta-D-Gal-(1->3)-beta-D-GlcNAc-(1->3)-alpha-D-Gal-(1->3)-alpha-D-GlcNAc-PP-undecaprenol (rxn58993)